*Phenylalanine Metabolism in Leishmania major strain Friedlin
Subsystem of OptFlux repository model iAC560, a genome-scale metabolic model of Leishmania major strain Friedlin. It holds 3 reactions and 5 genes.

1. Phenylacetyl transferase (GLYPHATm)
   Glycine + Phenylacetyl CoA → CoA + Phenylacetylglycine  (mitochondria)
   Genes: LmjF25.0020 or LmjF05.0180

2. phenylalanine transaminase (PHETA1), EC 2.6.1.58
   2 Oxoglutarate + L Phenylalanine ⇌ L Glutamate + Phenylpyruvate  (cytosol)
   Genes: LmjF35.0820 or LmjF36.2360

3. phenylalanine transaminase (PHETA1m), EC 2.6.1.58
   2 Oxoglutarate + L Phenylalanine ⇌ L Glutamate + Phenylpyruvate  (mitochondria)
   Genes: LmjF24.0370